Kinetic measurements of one enzymatic reaction
Bifidobacterium sp.: 12alpha-hydroxysteroid dehydrogenase (EC 1.1.1.176). Source: Degradation of steroids by intestinal bacteria. II. Enzymes catalysing the oxidoreduction of the 3 alpha-, 7 alpha- and 12 alpha-hydroxyl groups in cholic acid, and the dehydroxylation of the 7-hydroxyl group (PMID 4392598).
  forward direction; rate law Michaelis-Menten; pH 8.5, 22 °C; Km(3alpha,7alpha,12alpha-Trihydroxy-5beta-cholanate) 0.000167 M, concentration(NADP+) 0.000267 M, concentration(3alpha,7alpha,12alpha-Trihydroxy-5beta-cholanate) 4e-05 to 0.001 M

Reaction: NADP+ + 3alpha,7alpha,12alpha-Trihydroxy-5beta-cholanate <-> H+ + NADPH + 3alpha,7alpha-Dihydroxy-12-oxo-5beta-cholanate (SABIO-RK)
KEGG Reaction: R02793
MetaNetX Reaction: MNXR147834
Rhea Reaction: 14129 14132 14131 14130
MetaCyc Reaction: 1.1.1.176-RXN